Protein lipoylation via endogenous pathway in Penicillium rubens (strain ATCC 28089 / DSM 1075 / NRRL 1951 / Wisconsin 54-1255) (Penicillium chrysogenum)

Class: Protein modification

Sub-pathway: protein N(6)-(lipoyl)lysine from octanoyl-[acyl-carrier-protein]
Step 2 of 2: Lipoyl synthase, mitochondrial, gene Pc20g03200, UniProt B6HFQ1, EC 2.8.1.8
  [[Fe-S] cluster scaffold protein carrying a second [4Fe-4S](2+) cluster] + N(6)-octanoyl-L-lysyl-[protein] + 2 oxidized [2Fe-2S]-[ferredoxin] + 2 S-adenosyl-L-methionine + 4 H(+) = [[Fe-S] cluster scaffold protein] + N(6)-[(R)-dihydrolipoyl]-L-lysyl-[protein] + 4 Fe(3+) + 2 hydrogen sulfide + 2 5'-deoxyadenosine + 2 L-methionine + 2 reduced [2Fe-2S]-[ferredoxin] [RHEA:16585]
  Cofactors: [4Fe-4S] cluster
  Location: Mitochondrion
  Evidence for the pathway: by sequence model
